Organism: Homo sapiens

Regulation collected from pathway and interaction resources:
HIF1A (Hypoxia-inducible factor 1-alpha) induces transcription of [this gene product] [TransmiR; PMID 24914051]
HNF4A (Hepatocyte nuclear factor 4-alpha) induces transcription of [this gene product] [TransmiR; PMID 23775631]

Target: hsa-miR-382-5p
Identifier: MIMAT0000737